Pathway figure: Potential effects of endometriosis on granulosa cells
Paper: The impact of phthalate on reproductive function in women with endometriosis. Ya‐Ching Chou, et al. Reprod Med Biol. 2021 Apr;20(2):159-168. PMC8022091, F1
Automatic matches of the figure's words to Mus musculus gene names (unchecked): pr, Becn1, Star

Caption: The potential effects of endometriosis on granulosa cells. Endometriosis might affect steroidogenesis (aromatase, StAR, 3β‐HSD), cytokine production (IL6, IL‐8, IL‐12, TNF‐ α), cell cycle progression, ER‐α/ PR, oxidative stress, ER stress, apoptosis, senescence, and autophagy in granulosa cells. The granulosa cells in women with endometriosis showed increased oxidative stress, which induced DNA damage, and decreased the mitochondrial membrane potential and ATP production and induced apoptosis. The increased TNF‐α activated NF‐κβ to decrease the telomerase activity and hTERT. TNF‐α also induced extrinsic and intrinsic apoptosis pathway and decreased survivin expression. The increased oxidative stress in the granulosa cells in women with endometriosis stimulated senescence and apoptosis through ER stress. StAR, steroidogenic acute regulatory protein; 3β‐HSD, 3β‐hydroxysteroid dehydrogenase; IL‐6, interleukin‐6; IL‐8, interleukin‐8; IL‐12, interleukin‐12; TNF‐α, tumor necrosis factor α; ER‐α, estrogen receptor‐ α ; PR, progesterone receptor; NF‐κB, nuclear factor‐κB.; hTERT, human telomerase reverse transcriptase, ER stress, endoplasmic reticulum stress; BECN1, beclin‐1. This figure was created with BioRender.com
